# STX12-SNAP25-HGS-VAMP2 complex
Organism: Rattus norvegicus
Source: CORUM 5.0

Subunits:
- Hgs
- Snap25
- Stx12
- Vamp2